Organism: Homo sapiens
Source: DisGeNet, disease

Members (8):
- PMP22, POMC, RAPGEF2, SAMD12, SCN1A, SCN9A, STXBP1, TNRC6A

Category: Early Childhood Epilepsy, Myoclonic